Peptidoglycan biosynthesis in Ectopseudomonas mendocina (strain ymp) (Pseudomonas mendocina)

Class: Cell wall biogenesis

Member: D-alanine--D-alanine ligase, gene ddl (Pmen_0924), UniProt A4XQS6, EC 6.3.2.4
  2 D-alanine + ATP = D-alanyl-D-alanine + ADP + phosphate + H(+) [RHEA:11224]
  Cofactors: Mg(2+), Mn(2+)
  Location: Cytoplasm
  Evidence for the pathway: by sequence model
Member: Phospho-N-acetylmuramoyl-pentapeptide-transferase, gene mraY (Pmen_0919), UniProt A4XQS1, EC 2.7.8.13
  UDP-N-acetyl-alpha-D-muramoyl-L-alanyl-gamma-D-glutamyl-meso-2,6-diaminopimeloyl-D-alanyl-D-alanine + di-trans,octa-cis-undecaprenyl phosphate = di-trans,octa-cis-undecaprenyl diphospho-N-acetyl-alpha-D-muramoyl-L-alanyl-D-glutamyl-meso-2,6-diaminopimeloyl-D-alanyl-D-alanine + UMP [RHEA:28386]
  Cofactors: Mg(2+)
  Location: Cell inner membrane; Multi-pass membrane protein
  Function: Catalyzes the initial step of the lipid cycle reactions in the biosynthesis of the cell wall peptidoglycan: transfers peptidoglycan precursor phospho-MurNAc-pentapeptide from UDP-MurNAc-pentapeptide onto the lipid carrier undecaprenyl phosphate, yielding undecaprenyl-pyrophosphoryl-MurNAc-pentapeptide, known as lipid I.
  Evidence for the pathway: by sequence model
Member: Biosynthetic peptidoglycan transglycosylase, gene mtgA (Pmen_4170), UniProt A4Y001, EC 2.4.99.28
  [GlcNAc-(1->4)-Mur2Ac(oyl-L-Ala-gamma-D-Glu-L-Lys-D-Ala-D-Ala)](n)-di-trans,octa-cis-undecaprenyl diphosphate + beta-D-GlcNAc-(1->4)-Mur2Ac(oyl-L-Ala-gamma-D-Glu-L-Lys-D-Ala-D-Ala)-di-trans,octa-cis-undecaprenyl diphosphate = [GlcNAc-(1->4)-Mur2Ac(oyl-L-Ala-gamma-D-Glu-L-Lys-D-Ala-D-Ala)](n+1)-di-trans,octa-cis-undecaprenyl diphosphate + di-trans,octa-cis-undecaprenyl diphosphate + H(+) [RHEA:23708]
  Location: Cell inner membrane; Single-pass membrane protein
  Evidence for the pathway: by sequence model
Member: UDP-N-acetylglucosamine 1-carboxyvinyltransferase, gene murA (Pmen_0882), UniProt A4XQN4, EC 2.5.1.7
  phosphoenolpyruvate + UDP-N-acetyl-alpha-D-glucosamine = UDP-N-acetyl-3-O-(1-carboxyvinyl)-alpha-D-glucosamine + phosphate [RHEA:18681]
  Location: Cytoplasm
  Function: Cell wall formation. Adds enolpyruvyl to UDP-N-acetylglucosamine.
  Evidence for the pathway: by sequence model
Member: UDP-N-acetylmuramate--L-alanine ligase, gene murC (Pmen_0923), UniProt A4XQS5, EC 6.3.2.8
  UDP-N-acetyl-alpha-D-muramate + L-alanine + ATP = UDP-N-acetyl-alpha-D-muramoyl-L-alanine + ADP + phosphate + H(+) [RHEA:23372]
  Location: Cytoplasm
  Function: Cell wall formation.
  Evidence for the pathway: by sequence model
Member: UDP-N-acetylmuramoyl-L-alanyl-D-glutamate--2,6-diaminopimelate ligase, gene murE (Pmen_0917), UniProt A4XQR9, EC 6.3.2.13
  UDP-N-acetyl-alpha-D-muramoyl-L-alanyl-D-glutamate + meso-2,6-diaminopimelate + ATP = UDP-N-acetyl-alpha-D-muramoyl-L-alanyl-gamma-D-glutamyl-meso-2,6-diaminopimelate + ADP + phosphate + H(+) [RHEA:23676]
  Cofactors: Mg(2+)
  Location: Cytoplasm
  Function: Catalyzes the addition of meso-diaminopimelic acid to the nucleotide precursor UDP-N-acetylmuramoyl-L-alanyl-D-glutamate (UMAG) in the biosynthesis of bacterial cell-wall peptidoglycan.
  Evidence for the pathway: by sequence model
Member: UDP-N-acetylglucosamine--N-acetylmuramyl-(pentapeptide) pyrophosphoryl-undecaprenol N-acetylglucosamine transferase, gene murG (Pmen_0922), UniProt A4XQS4, EC 2.4.1.227
  di-trans,octa-cis-undecaprenyl diphospho-N-acetyl-alpha-D-muramoyl-L-alanyl-D-glutamyl-meso-2,6-diaminopimeloyl-D-alanyl-D-alanine + UDP-N-acetyl-alpha-D-glucosamine = di-trans,octa-cis-undecaprenyl diphospho-[N-acetyl-alpha-D-glucosaminyl-(1->4)]-N-acetyl-alpha-D-muramoyl-L-alanyl-D-glutamyl-meso-2,6-diaminopimeloyl-D-alanyl-D-alanine + UDP + H(+) [RHEA:31227]
  Location: Cell inner membrane; Peripheral membrane protein; Cytoplasmic side
  Function: Cell wall formation. Catalyzes the transfer of a GlcNAc subunit on undecaprenyl-pyrophosphoryl-MurNAc-pentapeptide (lipid intermediate I) to form undecaprenyl-pyrophosphoryl-MurNAc-(pentapeptide)GlcNAc (lipid intermediate II).
  Evidence for the pathway: by sequence model
Member: Glutamate racemase, gene murI (Pmen_1063), UniProt A4XR64, EC 5.1.1.3
  L-glutamate = D-glutamate [RHEA:12813]
  Evidence for the pathway: by sequence model
